Methamphetamine (part 2 of 5)
Mus musculus, Comparative Toxicogenomics Database, MeSH D008694

- Haloperidol inhibits the reaction [Methamphetamine results in increased expression of EGR1 mRNA] (PMID 20184921)
- OPRM1 protein inhibits the reaction [Haloperidol inhibits the reaction [Methamphetamine results in increased expression of EGR1 mRNA]] (PMID 20184921)
- STIM1 protein affects the reaction [Methamphetamine results in increased phosphorylation of EIF2AK3 protein] (PMID 38901802)
- EPHX1 protein affects the reaction [Methamphetamine results in decreased expression of TH protein] (PMID 31422080)
- Methamphetamine promotes the reaction [PRKCD protein modified form binds to EPHX1 protein] (PMID 31422080)
- PRKCD protein affects the reaction [Methamphetamine results in increased expression of EPHX1 protein] (PMID 31422080)
- FABP3 affects the susceptibility to Methamphetamine (PMID 20181611)
- Bee Venoms promotes the reaction [Methamphetamine results in increased expression of FOS protein] (PMID 20950675)
- FOS mRNA affects the susceptibility to Methamphetamine (PMID 19689456)
- FOS protein affects the reaction [Methamphetamine results in decreased expression of SLC6A3 protein] (PMID 10559418)
- FOS protein affects the susceptibility to Methamphetamine (PMID 10559418, 12050851)
- Idazoxan inhibits the reaction [Bee Venoms promotes the reaction [Methamphetamine results in increased expression of FOS protein]] (PMID 20950675)
- Lidocaine inhibits the reaction [Bee Venoms promotes the reaction [Methamphetamine results in increased expression of FOS protein]] (PMID 20950675)
- GDNF protein results in decreased susceptibility to Methamphetamine (PMID 17356005)
- 3-((3,5-bis(trifluoromethyl)phenyl)methyloxy)-2-phenylpiperidine inhibits the reaction [[PDYN gene mutant form results in increased susceptibility to Methamphetamine] which results in increased expression of GFAP protein] (PMID 29467000)
- isoliquiritigenin inhibits the reaction [Methamphetamine results in increased expression of GFAP protein] (PMID 19834288)
- [PDYN gene mutant form results in increased susceptibility to Methamphetamine] which results in increased expression of GFAP protein (PMID 29467000)
- Raclopride inhibits the reaction [Methamphetamine results in increased expression of GFAP protein] (PMID 16088948)
- SCH 23390 inhibits the reaction [Methamphetamine results in increased expression of GFAP protein] (PMID 16088948)
- SLC6A3 protein affects the reaction [Methamphetamine results in increased expression of GFAP mRNA] (PMID 9634552)
- SLC6A3 protein affects the reaction [Methamphetamine results in increased expression of GFAP protein] (PMID 9634552)
- SNCA gene mutant form inhibits the reaction [Methamphetamine results in increased expression of GFAP protein] (PMID 32278788)
- TAAR1 protein affects the reaction [Methamphetamine results in increased expression of GFAP protein] (PMID 28919515)
- GPX1 protein affects the reaction [Methamphetamine results in decreased expression of and results in decreased activity of TH protein] (PMID 34082047)
- GPX1 protein affects the reaction [Methamphetamine results in increased activity of RELA protein] (PMID 34082047)
- GPX1 protein affects the susceptibility to Methamphetamine (PMID 34082047)
- Methamphetamine affects the expression of and affects the activity of GPX1 protein (PMID 34082047)
- pyrrolidine dithiocarbamic acid affects the reaction [GPX1 protein affects the reaction [Methamphetamine results in decreased expression of and results in decreased activity of TH protein]] (PMID 34082047)
- [Piperidines results in increased activity of GRM2 protein] which results in decreased susceptibility to Methamphetamine (PMID 21366332)
- Rosiglitazone inhibits the reaction [Methamphetamine results in increased phosphorylation of GSK3B protein] (PMID 29981415)
- SNCA gene mutant form inhibits the reaction [Methamphetamine results in increased expression of GSK3B protein modified form] (PMID 32278788)
- TWS 119 inhibits the reaction [Methamphetamine results in increased phosphorylation of GSK3B protein] (PMID 29981415)
- HAP1 protein inhibits the reaction [Methamphetamine results in increased localization of NTRK2 protein] (PMID 39800156)
- NFE2L2 protein affects the reaction [Methamphetamine results in increased expression of HAVCR1 protein] (PMID 37567421)
- sulforaphane inhibits the reaction [Methamphetamine results in increased expression of HAVCR1 protein] (PMID 37567421)
- HDC protein affects the reaction [Methamphetamine results in decreased abundance of gamma-Aminobutyric Acid] (PMID 12421355)
- HDC protein affects the susceptibility to Methamphetamine (PMID 12421355)
- sulforaphane promotes the reaction [Methamphetamine results in increased expression of HMOX1 protein] (PMID 37567421)
- [1-(2-methoxyphenyl)-4-(4-(2-phthalimido)butyl)piperazine binds to and results in decreased activity of HTR1A protein] which results in decreased susceptibility to Methamphetamine (PMID 15213358)
- [Mianserin binds to and results in decreased activity of HTR2C protein] which results in decreased susceptibility to Methamphetamine (PMID 15213358)
- HTR3A mRNA affects the susceptibility to Methamphetamine (PMID 19689456)
- IFNG protein inhibits the reaction [Methamphetamine results in decreased expression of SLC6A3 protein] (PMID 18282668)
- IFNG protein results in decreased susceptibility to Methamphetamine (PMID 18282668)
- [Neomycin co-treated with Metronidazole co-treated with Ampicillin co-treated with Vancomycin] inhibits the reaction [Methamphetamine results in increased secretion of IL18 protein] (PMID 35390362)
- obeticholic acid inhibits the reaction [Methamphetamine results in increased expression of IL18 mRNA] (PMID 35688268)
- ethyl 6-(N-(2-chloro-4-fluorophenyl)sulfamoyl)cyclohex-1-ene-1-carboxylate inhibits the reaction [Methamphetamine results in increased expression of IL1B protein] (PMID 32768653)
- Methamphetamine results in increased expression of and results in increased secretion of IL1B protein (PMID 35390362)
- MIR143 mRNA affects the reaction [Methamphetamine results in increased expression of IL1B protein] (PMID 30394308)
- [Neomycin co-treated with Metronidazole co-treated with Ampicillin co-treated with Vancomycin] inhibits the reaction [Methamphetamine results in increased expression of and results in increased secretion of IL1B protein] (PMID 35390362)
- [Neomycin co-treated with Metronidazole co-treated with Ampicillin co-treated with Vancomycin] inhibits the reaction [Methamphetamine results in increased expression of IL1B mRNA] (PMID 35390362)
- obeticholic acid inhibits the reaction [Methamphetamine results in increased expression of IL1B mRNA] (PMID 35688268)
- PELI1 protein promotes the reaction [Methamphetamine results in increased expression of IL1B protein] (PMID 32768653)
- PYCARD protein promotes the reaction [Methamphetamine results in increased expression of IL1B protein] (PMID 30394308)
- [SNCA protein co-treated with Methamphetamine] results in increased expression of IL1B protein (PMID 32569805)
- TICAM1 protein promotes the reaction [Methamphetamine results in increased expression of IL1B protein] (PMID 32768653)
- TLR4 gene mutant form inhibits the reaction [Methamphetamine results in increased expression of IL1B mRNA] (PMID 35390362)
- TLR4 gene mutant form inhibits the reaction [Methamphetamine results in increased expression of IL1B protein] (PMID 35390362)
- ethyl 6-(N-(2-chloro-4-fluorophenyl)sulfamoyl)cyclohex-1-ene-1-carboxylate inhibits the reaction [Methamphetamine results in increased expression of IL6 protein] (PMID 32768653)
- IL6 protein affects the reaction [Methamphetamine affects the expression of SLC6A4 protein] (PMID 11093760)
- IL6 protein affects the reaction [Methamphetamine results in decreased expression of SLC6A3 protein] (PMID 11093760)
- IL6 protein affects the susceptibility to Methamphetamine (PMID 11093760)
- Minocycline inhibits the reaction [Methamphetamine results in increased secretion of IL6 protein] (PMID 32916201)
- obeticholic acid inhibits the reaction [Methamphetamine results in increased expression of IL6 mRNA] (PMID 35688268, 36720452)
- PELI1 protein promotes the reaction [Methamphetamine results in increased expression of IL6 protein] (PMID 32768653)
- [SNCA protein co-treated with Methamphetamine] results in increased expression of IL6 protein (PMID 32569805)
- TICAM1 protein promotes the reaction [Methamphetamine results in increased expression of IL6 protein] (PMID 32768653)
- Rosiglitazone inhibits the reaction [Methamphetamine results in increased phosphorylation of IRS1 protein] (PMID 29981415)
- JUN protein affects the susceptibility to Methamphetamine (PMID 12391261)
- Fluoxetine inhibits the reaction [Methamphetamine results in decreased expression of KCNJ4 mRNA] (PMID 21886566)
- [Clorgyline results in decreased activity of MAOA protein] which results in increased susceptibility to Methamphetamine (PMID 1905457)
- MAOA protein affects the susceptibility to Methamphetamine (PMID 1905457)
- MAOB protein affects the susceptibility to Methamphetamine (PMID 1905457)
- [Selegiline results in decreased activity of MAOB protein] which results in increased susceptibility to Methamphetamine (PMID 1905457)
- 6-formyl-5-isopropyl-3-hydroxymethyl-7-methyl-1H-indene inhibits the reaction [Methamphetamine results in increased expression of MAP1LC3B protein] (PMID 31928234)
- NFE2L2 protein affects the reaction [Methamphetamine results in increased expression of MAP1LC3B protein] (PMID 37567421)
- sulforaphane inhibits the reaction [Methamphetamine results in increased expression of MAP1LC3B protein] (PMID 37567421)
- (1R-(exo,exo))-3-(4-fluorophenyl)-8-methyl-8- azabicyclo(3.2.1)octane-2-carboxylic acid, methyl ester inhibits the reaction [Methamphetamine results in decreased expression of MAPT mRNA] (PMID 11756511)
- MAPT protein affects the reaction [Methamphetamine results in increased expression of SNCA protein] (PMID 31783120)
- Methamphetamine results in increased expression of and results in increased phosphorylation of MAPT protein (PMID 31783120)
- Rosiglitazone inhibits the reaction [Methamphetamine results in increased phosphorylation of MAPT protein] (PMID 29981415)
- SNCA gene mutant form inhibits the reaction [Methamphetamine results in increased expression of MAPT protein modified form] (PMID 32278788)
- SNCA protein affects the reaction [Methamphetamine results in increased expression of and results in increased phosphorylation of MAPT protein] (PMID 31783120)
- TWS 119 inhibits the reaction [Methamphetamine results in increased phosphorylation of MAPT protein] (PMID 29981415)
- SNCA protein affects the reaction [Methamphetamine results in decreased expression of MBP protein] (PMID 34562559)
- Methamphetamine promotes the reaction [NFKB1 protein binds to MIR143 promoter] (PMID 30394308)
- MIR143 mRNA affects the reaction [Methamphetamine results in increased expression of NLRP3 protein] (PMID 30394308)
- MIR143 mRNA affects the reaction [Methamphetamine results in increased expression of NOS2 protein] (PMID 30394308)
- NFKB1 protein affects the reaction [Methamphetamine results in decreased expression of MIR143 mRNA] (PMID 30394308)
- MMP2 protein results in increased susceptibility to Methamphetamine (PMID 18198472)
- MMP9 protein results in increased susceptibility to Methamphetamine (PMID 18198472)
- SNCA protein affects the reaction [Methamphetamine results in increased phosphorylation of MTOR protein] (PMID 34562559)
- TFEB protein inhibits the reaction [Methamphetamine results in increased phosphorylation of MTOR protein] (PMID 34562559)
- [Neomycin co-treated with Metronidazole co-treated with Ampicillin co-treated with Vancomycin] inhibits the reaction [Methamphetamine results in increased expression of MYD88 mRNA] (PMID 35390362)
- [Neomycin co-treated with Metronidazole co-treated with Ampicillin co-treated with Vancomycin] inhibits the reaction [Methamphetamine results in increased expression of MYD88 protein] (PMID 35390362)
- obeticholic acid inhibits the reaction [Methamphetamine results in increased expression of MYD88 protein] (PMID 35688268, 36720452)
- TLR4 gene mutant form inhibits the reaction [Methamphetamine results in increased expression of MYD88 mRNA] (PMID 35390362)
- TLR4 gene mutant form inhibits the reaction [Methamphetamine results in increased expression of MYD88 protein] (PMID 35390362)
- (1R-(exo,exo))-3-(4-fluorophenyl)-8-methyl-8- azabicyclo(3.2.1)octane-2-carboxylic acid, methyl ester inhibits the reaction [Methamphetamine results in decreased expression of ND2 mRNA] (PMID 11756511)
- (1R-(exo,exo))-3-(4-fluorophenyl)-8-methyl-8- azabicyclo(3.2.1)octane-2-carboxylic acid, methyl ester inhibits the reaction [Methamphetamine results in decreased expression of NDRG3 mRNA] (PMID 11756511)
- 6-formyl-5-isopropyl-3-hydroxymethyl-7-methyl-1H-indene affects the reaction [Methamphetamine affects the expression of NFE2L2 protein] (PMID 31928234)
- NFE2L2 protein affects the susceptibility to Methamphetamine (PMID 37567421)
- sulforaphane promotes the reaction [Methamphetamine results in increased expression of NFE2L2 protein] (PMID 37567421)
- [SNCA protein co-treated with Methamphetamine] results in increased expression of NFKB1 protein (PMID 32569805)
- NGF protein results in decreased susceptibility to Methamphetamine (PMID 15093677)
- (1R-(exo,exo))-3-(4-fluorophenyl)-8-methyl-8- azabicyclo(3.2.1)octane-2-carboxylic acid, methyl ester inhibits the reaction [Methamphetamine results in decreased expression of NHERF1 mRNA] (PMID 11756511)
- Methamphetamine promotes the reaction [PYCARD protein binds to NLRP3 protein] (PMID 30394308)
- PYCARD protein promotes the reaction [Methamphetamine results in increased expression of NLRP3 protein] (PMID 30394308)
- [3-bromo-7-nitroindazole results in decreased activity of NOS1 protein] which affects the susceptibility to Methamphetamine (PMID 11006970)
- [7-nitroindazole results in decreased activity of NOS1 protein] which affects the susceptibility to Methamphetamine (PMID 11006970)
- [7-nitroindazole results in decreased activity of NOS1 protein] which results in decreased susceptibility to Methamphetamine (PMID 17426488, 8858965, 9495865)
- NOS1 protein affects the reaction [Methamphetamine inhibits the reaction [Mazindol binds to SLC6A3 protein]] (PMID 11085313)
- NOS1 protein affects the reaction [Methamphetamine results in decreased abundance of 3,4-Dihydroxyphenylacetic Acid] (PMID 11085313)
- NOS1 protein affects the reaction [Methamphetamine results in decreased abundance of Dopamine] (PMID 11085313, 20575850)
- NOS1 protein affects the reaction [Methamphetamine results in decreased abundance of Homovanillic Acid] (PMID 11085313)
- NOS1 protein affects the reaction [Methamphetamine results in decreased expression of SLC6A3 protein] (PMID 20575850)
- NOS1 protein affects the reaction [Methamphetamine results in increased expression of TRP53 protein] (PMID 11457507)
- NOS1 protein affects the susceptibility to Methamphetamine (PMID 11085313, 11158245, 12050851)
- [S-methylthiocitrulline results in decreased activity of NOS1 protein] which affects the susceptibility to Methamphetamine (PMID 11006970)
- isoliquiritigenin inhibits the reaction [Methamphetamine results in increased expression of NOS2 protein] (PMID 19834288)
- 6-formyl-5-isopropyl-3-hydroxymethyl-7-methyl-1H-indene affects the reaction [Methamphetamine affects the expression of NOX4 protein] (PMID 31928234)
- obeticholic acid inhibits the reaction [Methamphetamine results in increased expression of NR1H4 mRNA] (PMID 35688268)
- obeticholic acid inhibits the reaction [Methamphetamine results in increased expression of NR1H4 protein] (PMID 35688268)
- [RU 43044 binds to and results in decreased activity of NR3C1 protein] inhibits the reaction [Methamphetamine results in increased secretion of Dopamine] (PMID 18925659)
- [RU 43044 binds to and results in decreased activity of NR3C1 protein] which results in decreased susceptibility to Methamphetamine (PMID 18925659)
- NR4A2 protein affects the reaction [Methamphetamine results in decreased expression of SLC6A3 protein] (PMID 21151937)
- NR4A2 protein affects the reaction [Methamphetamine results in decreased expression of TH protein] (PMID 21151937)
- NR4A2 protein affects the susceptibility to Methamphetamine (PMID 21151937)
- [SNCA protein co-treated with Methamphetamine] results in decreased expression of NR4A2 protein (PMID 32569805)
- Methamphetamine results in increased phosphorylation of and results in increased localization of NTRK2 protein (PMID 39800156)
- [Neomycin co-treated with Metronidazole co-treated with Ampicillin co-treated with Vancomycin] inhibits the reaction [Methamphetamine results in decreased expression of OCLN mRNA] (PMID 35390362)
- [Neomycin co-treated with Metronidazole co-treated with Ampicillin co-treated with Vancomycin] inhibits the reaction [Methamphetamine results in decreased expression of OCLN protein] (PMID 35390362)
- obeticholic acid inhibits the reaction [Methamphetamine results in decreased expression of OCLN protein] (PMID 36720452)
- TLR4 gene mutant form inhibits the reaction [Methamphetamine results in decreased expression of OCLN protein] (PMID 35390362)
- OGG1 protein affects the reaction [Methamphetamine results in increased abundance of 7,8-dihydro-8-oxoguanine] (PMID 18768699)
- OGG1 protein affects the susceptibility to Methamphetamine (PMID 18768699)
- Fluoxetine inhibits the reaction [Methamphetamine results in decreased expression of OPRM1 mRNA] (PMID 21886566)
- Fluoxetine inhibits the reaction [Methamphetamine results in decreased expression of OPRM1 protein] (PMID 21886566)
- OPRM1 protein affects the susceptibility to [Methamphetamine results in decreased expression of TH mRNA] (PMID 22329540)
- OPRM1 protein affects the susceptibility to [Methamphetamine results in decreased expression of TH protein] (PMID 22329540)
- STIM1 protein affects the reaction [Methamphetamine results in increased expression of ORAI1 protein] (PMID 38901802)
- STIM1 protein affects the reaction [Methamphetamine results in increased cleavage of PARP1 protein] (PMID 38901802)
- PDE1B protein affects the susceptibility to Methamphetamine (PMID 12077213)
- 3-((3,5-bis(trifluoromethyl)phenyl)methyloxy)-2-phenylpiperidine inhibits the reaction [norbinaltorphimine inhibits the reaction [ginsenoside Re inhibits the reaction [PDYN gene mutant form promotes the reaction [Methamphetamine results in decreased expression of TH protein]]]] (PMID 29467000)
- 3-((3,5-bis(trifluoromethyl)phenyl)methyloxy)-2-phenylpiperidine inhibits the reaction [PDYN gene mutant form results in increased susceptibility to Methamphetamine] (PMID 29467000)
- ginsenoside Re inhibits the reaction [Methamphetamine results in decreased expression of PDYN mRNA] (PMID 29467000)
- ginsenoside Re inhibits the reaction [PDYN gene mutant form promotes the reaction [Methamphetamine results in decreased expression of TH protein]] (PMID 29467000)
- norbinaltorphimine inhibits the reaction [ginsenoside Re inhibits the reaction [PDYN gene mutant form promotes the reaction [Methamphetamine results in decreased expression of TH protein]]] (PMID 29467000)
- PDYN gene mutant form promotes the reaction [Methamphetamine results in decreased expression of TH protein] (PMID 29467000)
- PDYN gene mutant form promotes the reaction [Methamphetamine results in increased expression of TAC1 mRNA] (PMID 29467000)
- PDYN gene mutant form promotes the reaction [Methamphetamine results in increased expression of TAC1 protein modified form] (PMID 29467000)
- PDYN gene mutant form results in increased susceptibility to Methamphetamine (PMID 29467000)
- PELI1 protein promotes the reaction [Methamphetamine results in increased expression of TNF protein] (PMID 32768653)
- (1R-(exo,exo))-3-(4-fluorophenyl)-8-methyl-8- azabicyclo(3.2.1)octane-2-carboxylic acid, methyl ester inhibits the reaction [Methamphetamine results in decreased expression of PGAM1 mRNA] (PMID 11756511)
- Raclopride inhibits the reaction [Methamphetamine results in increased expression of PLAT mRNA] (PMID 15659235)
- SCH 23390 inhibits the reaction [Methamphetamine results in increased expression of PLAT mRNA] (PMID 15659235)
- 2-chloro-5-nitrobenzanilide promotes the reaction [PPARG protein results in increased susceptibility to Methamphetamine] (PMID 17019405)
- ciglitazone inhibits the reaction [PPARG protein results in increased susceptibility to Methamphetamine] (PMID 17019405)
- Ibuprofen inhibits the reaction [Methamphetamine results in decreased expression of PPARG protein] (PMID 18946735)
- [Pioglitazone co-treated with Alitretinoin] inhibits the reaction [PPARG protein results in increased susceptibility to Methamphetamine] (PMID 17019405)
- Pioglitazone inhibits the reaction [PPARG protein results in increased susceptibility to Methamphetamine] (PMID 17019405)
- PPARG protein results in increased susceptibility to Methamphetamine (PMID 17019405)
- naloxonazine inhibits the reaction [Methamphetamine results in increased phosphorylation of PPP1R1B protein] (PMID 22564758)
- ginsenoside Re inhibits the reaction [Methamphetamine affects the localization of PRKCD protein] (PMID 24430743)
- Methamphetamine results in increased cleavage of and results in increased phosphorylation of PRKCD protein (PMID 31422080)
- PRKCD affects the reaction [ginsenoside Re inhibits the reaction [Methamphetamine results in increased activity of SOD1 protein]] (PMID 24430743)
- PRKCD affects the reaction [Methamphetamine results in increased activity of SOD1 protein] (PMID 24430743)
- PRKCD affects the reaction [Methamphetamine results in increased activity of SOD2 protein] (PMID 24430743)
- PRKCD protein affects the reaction [Methamphetamine results in decreased activity of TH protein] (PMID 22512859)
- PRKCD protein affects the reaction [Methamphetamine results in decreased expression of SLC18A2 protein] (PMID 22512859)
- PRKCD protein affects the reaction [Methamphetamine results in decreased expression of TH protein] (PMID 22512859, 31422080)
- PRKCD protein affects the reaction [Methamphetamine results in increased metabolism of Dopamine] (PMID 22512859)
- PRKCD protein affects the susceptibility to Methamphetamine (PMID 22512859)
- PRKCD results in increased susceptibility to Methamphetamine (PMID 24430743)
- [rottlerin results in decreased activity of PRKCD protein] inhibits the reaction [Methamphetamine results in decreased activity of TH protein] (PMID 22512859)
- [rottlerin results in decreased activity of PRKCD protein] inhibits the reaction [Methamphetamine results in decreased expression of SLC18A2 protein] (PMID 22512859)
- [rottlerin results in decreased activity of PRKCD protein] inhibits the reaction [Methamphetamine results in decreased expression of TH protein] (PMID 22512859)
- [rottlerin results in decreased activity of PRKCD protein] inhibits the reaction [Methamphetamine results in increased metabolism of Dopamine] (PMID 22512859)
- [rottlerin results in decreased activity of PRKCD protein] which results in decreased susceptibility to Methamphetamine (PMID 22512859)
- PTGS2 protein results in increased susceptibility to Methamphetamine (PMID 15718289)
- SNCA gene mutant form inhibits the reaction [Methamphetamine results in decreased expression of RBFOX3 protein] (PMID 32278788)
- Methamphetamine results in increased expression of and results in increased phosphorylation of RELA protein (PMID 36720452)
- [Neomycin co-treated with Metronidazole co-treated with Ampicillin co-treated with Vancomycin] inhibits the reaction [Methamphetamine results in increased expression of RELA mRNA] (PMID 35390362)
- [Neomycin co-treated with Metronidazole co-treated with Ampicillin co-treated with Vancomycin] inhibits the reaction [Methamphetamine results in increased expression of RELA protein] (PMID 35390362)
- obeticholic acid inhibits the reaction [Methamphetamine results in increased expression of and results in increased phosphorylation of RELA protein] (PMID 36720452)
- obeticholic acid inhibits the reaction [Methamphetamine results in increased expression of RELA protein] (PMID 35688268)
- RELA mRNA affects the susceptibility to Methamphetamine (PMID 19689456)
- TLR4 gene mutant form inhibits the reaction [Methamphetamine results in increased expression of RELA mRNA] (PMID 35390362)
- TLR4 gene mutant form inhibits the reaction [Methamphetamine results in increased expression of RELA protein] (PMID 35390362)
